Pathway figure: Mucins produced by type II pneumocyte: culprits in SARS-CoV-2 pathogenesis
Paper: Mucins produced by type II pneumocyte: culprits in SARS-CoV-2 pathogenesis. Bo Huang. Cell Mol Immunol. 2021 Jul;18(7):1823-1825. PMC8188152, F1
Candidate Homo sapiens genes, from OCR of the figure and alias matching: AHR, TPT1, H3P1, AGTR2, PGR-AS1, MUC5AC, IFNA1

Caption: Schematic showing IFN-induced upregulation of mucins in hypoxia in COVID-19 patients. (1) Air inhalation brings SARS-CoV-2 into the alveoli; (2) alveolar macrophages recognize the invading virus and respond by releasing IFN-β; (3) other innate immune cells, such as plasmacytoid DCs and γδ T cells, may also respond to the virus and produce IFNs, including IFN-β and IFN-γ; (4) type II pneumocytes are mainly stimulated by locally released IFN-β, thus activating the IDO1-Kyn-AhR signaling pathway; (5) activated AhR transcriptionally promotes the expression of mucin genes; (6) the generated mucus adheres to the surface of alveoli and impairs oxygen entrance into the blood but not CO2 entrance into alveoli, leading to silent hypoxia; (7) mucus further accumulates in the alveoli, and proinflammatory factors in the alveoli stimulate capillary vessels to allow the leakage of blood, thus leading to the hindrance of CO2 exchange; and (8) mucus further accumulates in the alveoli, while proinflammatory factors become critical.
